Causal activity model. Organism: Homo sapiens.

1. receptor ligand activity, enabled by POMC [PMID 8463333]
   input: MC1R [PMID 8463333]
   occurs in: extracellular region [PMID 8463333]
   part of: adenylate cyclase-activating G protein-coupled receptor signaling pathway (part of positive regulation of melanin biosynthetic process) [PMID 8463333]
   directly positively regulates (+) step 3 (MC1R melanocyte-stimulating hormone receptor activity) [PMID 8463333]
2. protein sequestering activity, enabled by MGRN1 [PMID 19737927]
   input: MC1R [PMID 19737927]
   occurs in: cytosol [PMID 19737927]
   part of: negative regulation of G protein-coupled receptor signaling pathway (part of negative regulation of melanin biosynthetic process) [PMID 19737927]
   directly negatively regulates (-) step 3 (MC1R melanocyte-stimulating hormone receptor activity) [PMID 19737927]
3. melanocyte-stimulating hormone receptor activity, enabled by MC1R [PMID 8463333]
   input: GNAS [PMID 8463333]
   occurs in: plasma membrane (part of melanocyte) [PMID 31097585]
   part of: adenylate cyclase-activating G protein-coupled receptor signaling pathway (part of positive regulation of melanin biosynthetic process) [PMID 8463333]
   directly positively regulates (+) step 4 (GNAS G protein activity) [PMID 8463333]
4. G protein activity, enabled by GNAS [PMID 17110384]
   occurs in: cytoplasmic side of plasma membrane [PMID 12135370]
   part of: adenylate cyclase-activating G protein-coupled receptor signaling pathway [PMID 17110384]
   directly positively regulates (+) step 5 (ADCY6 adenylate cyclase activity) [PMID 17110384]
5. adenylate cyclase activity, enabled by ADCY6 [PMID 17916776, PMID 23842570]
   output: 3',5'-cyclic AMP [PMID 17916776, PMID 23842570]
   part of: adenylate cyclase-activating G protein-coupled receptor signaling pathway [PMID 17110384]

Gene products: ADCY6, GNAS, MC1R, MGRN1, POMC

Model: Negative regulation of MC1R receptor signaling by MGRN1_Melanogenesis (Human)